Ortholog: spore coat protein C
KEGG ortholog K06326
Symbol: cotC

Functional classification:
* KEGG Orthology (KO) > Not Included in Pathway or Brite > Unclassified: signaling and cellular processes > Cell growth

Genes in model organisms:
* Bacillus subtilis subsp. subtilis 168: cotC

References:
* Zheng LB and Losick R. Cascade regulation of spore coat gene expression in Bacillus subtilis. J Mol Biol 212:645-60 (1990) PMID:1691789
